fulvic acid
Rattus norvegicus, Comparative Toxicogenomics Database, MeSH C005023

Fulvic acid results in decreased expression of protein:
- Il6 (PMID 26406424)
